Target: Ammonium transporter Rh type C
Class: transporter
Family: SLC42 family of Rhesus glycoprotein ammonium transporters
Genes: human RHCG; mouse Rhcg; rat Rhcg

Ligands:
[14C]methylamine (binding, non-selective; mouse; PMID 16131648)